Organism: Pseudomonas aeruginosa PAO1
Location: Cytoplasmic Membrane
General function: transport
Specific function: ATP binding, ATPase activity, coupled to transmembrane movement of substances

Protein: probable permease of ABC-2 transporter (PA2811); also called yadH